A KEGG ortholog group

Functional classification:
KEGG Orthology (KO) > Brite Hierarchies > Protein families: signaling and cellular processes > Transporters
Transporters > Other transporters > Pores ion channels

The ortholog described above: iron complex outermembrane recepter protein
KEGG ortholog K02014
Symbol: TC.FEV.OM

Genes in model organisms:
Escherichia coli K-12 MG1655: fhuA, yncD
Pseudomonas aeruginosa PAO1: PA0151, PA0192, PA0434, fiuA, PA0781, PA1365, PA1613, femA, PA2070, PA2089, PA2289, PA2335, foxA, PA2590, PA2911, oprC, PA4156, PA4675, PA4837
Synechocystis sp. PCC 6803: iutA, fhuA

Cross-references:
COG: COG1629
TC: 1.B.14

References:
Braun V et al. Plasmid and chromosomal mutants in the iron(III)-aerobactin transport system of Escherichia coli. Use of streptonigrin for selection. Mol Gen Genet 192:131-9 (1983) PMID:6316109
Krewulak KD and Vogel HJ. Structural biology of bacterial iron uptake. Biochim Biophys Acta 1778:1781-804 (2008) doi:10.1016/j.bbamem.2007.07.026
